Physostigmine
Homo sapiens, Comparative Toxicogenomics Database, MeSH D010830

Physostigmine results in decreased activity of protein:
- ACHE (PMID 21414391)
- BCHE (PMID 32795450)
- CES2 (PMID 9169443)

Interactions in context:
- Physostigmine inhibits the reaction [AADAC protein results in decreased acetylation of Rifabutin] (PMID 21856291)
- Physostigmine inhibits the reaction [AADAC protein results in decreased acetylation of Rifampin] (PMID 21856291)
- Physostigmine inhibits the reaction [AADAC protein results in decreased acetylation of rifapentine] (PMID 21856291)
- ALB protein affects the reaction [Physostigmine results in decreased activity of ACHE protein] (PMID 26902639)
- [Physostigmine co-treated with Dichlorvos] results in decreased activity of ACHE protein (PMID 4859365)
- Physostigmine inhibits the reaction [Soman results in decreased activity of ACHE protein] (PMID 21402092, 21414391)
- [Physostigmine inhibits the reaction [Soman results in decreased activity of ACHE protein]] which results in decreased carbamoylation of ACHE protein (PMID 21402092)
- Physostigmine binds to and results in decreased activity of [CHRNA4 protein binds to CHRNB2 protein] (PMID 14645658)
- Physostigmine binds to [CHRNA4 protein binds to CHRNB2 protein] (PMID 15733544)
- Physostigmine inhibits the reaction [epibatidine binds to [CHRNA4 protein binds to CHRNB2 protein]] (PMID 14645658)
- Physostigmine promotes the reaction [Acetylcholine affects the activity of [CHRNA4 protein binds to CHRNB2 protein]] (PMID 15733544)
- Physostigmine results in decreased activity of [CHRNA4 protein binds to CHRNB2 protein] (PMID 14645658)
- Physostigmine inhibits the reaction [Beclomethasone results in increased expression of CYP3A5 mRNA] (PMID 24555085)

Effects on cell and tissue processes:
- Physostigmine results in decreased cholinesterase activity, in Plasma (PMID 32795450)
